RNF220 (ring finger protein 220)
Signalling relations curated in SPIKE. Organism: Homo sapiens.

Interacts with: UBE2E3 (Y2H) [PMID 19549727]; USP7 (Y2H) [PMID 16713569]; UBE2E1 (Y2H) [PMID 19549727]; UBE2L6 (Y2H) [PMID 19549727]